Crosstalk between Wnt, Shh, primary cilia and other related signaling components in orofacial clefts
Wnt signaling in orofacial clefts: crosstalk, pathogenesis and models. Kurt Reynolds, et al. Dis Model Mech. 2019 Feb 1;12(2):dmm037051. PMC6398499, Fig. 3

Crosstalk between Wnt, Shh, primary cilia and other related signaling components in orofacial clefts. Shh signaling, which is regulated by primary cilia or intraflagellar transport proteins, represses canonical Wnt signaling through the negative Wnt regulator Sfrp, while β-catenin may regulate Shh signaling, suggesting a negative-feedback loop between the Wnt and Shh pathways in lip/palate formation. The non-canonical Wnt signaling molecule Prickle1 also activates Shh signaling, which may subsequently inhibit the canonical Wnt pathway. There is a complex interplay between the Fox, Fgf, Shh and Tgfβ family members during lip/palate development. The phenotypic outcomes of the key signaling components highlighted in this figure were demonstrated in the respective mutant mouse models.

Text mining of the figure suggests these Homo sapiens genes: CTNNB1, PRICKLE1, FOXF2, SHH, KIF3A, GLI3, FGF18, IFT88
